MNXR99082: reaction in the MetaNetX namespace

Reaction: GDP (MNXM1103285) + Fn3m2masn (MNXM163387) = GDP-L-fucose (MNXM1364175) + ((N-acetyl-D-glucosaminyl)3-(alpha-D-mannosyl)2-beta-D-mannosyl-diacetylchitobiosyl)-L-asparagine (protein) (MNXM9347)
Not balanced or not checked.
Compounds:
- GDP (MNXM1103285; chebi:58189), C10H12N5O11P2, charge -3, SMILES NC1=NC2=C(N=CN2[C@@H]2O[C@H](COP(=O)([O-])OP(=O)([O-])[O-])[C@@H](O)[C@H]2O)C(=O)N1
- Fn3m2masn (MNXM163387; biggM:fn3m2masn)
- GDP-L-fucose (MNXM1364175; chebi:17009), C16H25N5O15P2, charge 0, SMILES C[C@@H]1OC(OP(=O)(O)OP(=O)(O)OC[C@H]2O[C@@H](N3C=NC4=C3N=C(N)NC4=O)[C@H](O)[C@@H]2O)[C@@H](O)[C@H](O)[C@@H]1O
- ((N-acetyl-D-glucosaminyl)3-(alpha-D-mannosyl)2-beta-D-mannosyl-diacetylchitobiosyl)-L-asparagine (protein) (MNXM9347; biggM:n3m2masn)

The same reaction in each source database:
- BiGG F6T4g: GDP C10H12N5O11P2 + H+ + Fn3m2masn[g] = GDP-L-fucose + ((N-acetyl-D-glucosaminyl)3-(alpha-D-mannosyl)2-beta-D-mannosyl-diacetylchitobiosyl)-L-asparagine (protein)
